Reaction: debrisoquin (MNXM48845) [side 1] = debrisoquin (MNXM48845) [side 2]
Mass and charge balanced. Transport between compartments.

The same reaction in each source database:
- BiGG: Debrisoquine c [cytosol] = Debrisoquine c [extracellular]
- BiGG: Debrisoquine c [model boundary] = Debrisoquine c [extracellular]
- VMH: debrisoquine [extracellular] => debrisoquine [cytosol]

Names: EX debrisoquine

Source identifiers: BiGG DEBRISOQUINEt, BiGG EX_debrisoquine_e, VMH DEBRISOQUINEt
MetaNetX MNXR97223
